Reaction: 5-Phospho-alpha-D-ribose 1-diphosphate + Orotate 6'-methylester <-> Diphosphate + Orotidine 6'-methylester 5'-phosphate (SABIO-RK)

Salmonella typhimurium: orotate phosphoribosyltransferase (EC 2.4.2.10).
  5-Phospho-alpha-D-ribose 1-diphosphate + Orotate 6'-methylester => Diphosphate + Orotidine 6'-methylester 5'-phosphate; rate law Michaelis-Menten; pH 8, 30 °C; kcat 3.5 ± 0.04 s^-1, Km(Orotate 6'-methylester) 0.000182 ± 8e-06 M, kcat/Km(Orotate 6'-methylester) 1.9e+04 M^-1 s^-1, concentration(5-Phospho-alpha-D-ribose 1-diphosphate) 0.001 M, concentration(Orotate 6'-methylester) 6e-05 to 0.0004 M
Salmonella typhimurium: orotate phosphoribosyltransferase (EC 2.4.2.10), pyrE (P08870). Source: Locations and functional roles of conserved lysine residues in Salmonella typhimurium orotate phosphoribosyltransferase (PMID 7545005).
  Orotate 6'-methylester + 5-Phospho-alpha-D-ribose 1-diphosphate => Diphosphate + Orotidine 6'-methylester 5'-phosphate
  values for wildtype, pH 8.0, 30.0 °C: Km(Orotate 6'-methylester) 0.000182 M, kcat(Orotate 6'-methylester) 3.5 s^-1, kcat/Km(Orotate 6'-methylester) 1.9e+04 M^-1 s^-1
  values for mutant K26Q, pH 8.0, 30.0 °C: Km(Orotate 6'-methylester) 8.2e-05 M, kcat(Orotate 6'-methylester) 16 s^-1, kcat/Km(Orotate 6'-methylester) 1.92e+05 M^-1 s^-1
  values for mutant K103A, pH 8.0, 30.0 °C: Km(Orotate 6'-methylester) 4.1e-05 M, kcat(Orotate 6'-methylester) 0.02 s^-1, kcat/Km(Orotate 6'-methylester) 400 M^-1 s^-1